L-arginine biosynthesis in Streptococcus pyogenes serotype M3 (strain ATCC BAA-595 / MGAS315)

Class: Amino-acid biosynthesis

Regulator: Arginine repressor, gene argR2 (SpyM3_1808), UniProt P0CZ70
  Location: Cytoplasm
  Function: Regulates arginine biosynthesis genes.

Sub-pathway: carbamoyl phosphate from bicarbonate
Step 1 of 1: Carbamoyl phosphate synthase small chain, gene carA (SpyM3_0561), UniProt P0DA12, EC 6.3.5.5
  hydrogencarbonate + L-glutamine + 2 ATP + H2O = carbamoyl phosphate + L-glutamate + 2 ADP + phosphate + 2 H(+) [RHEA:18633]
  L-glutamine + H2O = L-glutamate + NH4(+) [RHEA:15889]
  Function: Small subunit of the glutamine-dependent carbamoyl phosphate synthetase (CPSase). CPSase catalyzes the formation of carbamoyl phosphate from the ammonia moiety of glutamine, carbonate, and phosphate donated by ATP, constituting the first step of 2 biosynthetic pathways, one leading to arginine and/or urea and the other to pyrimidine nucleotides. The small subunit (glutamine amidotransferase) binds and cleaves glutamine to supply the large subunit with the substrate ammonia.
  Evidence for the pathway: by sequence model
Step 1 of 1: Carbamoyl phosphate synthase large chain, gene carB (SpyM3_0562), UniProt P0DA14, EC 6.3.4.16, 6.3.5.5
  hydrogencarbonate + L-glutamine + 2 ATP + H2O = carbamoyl phosphate + L-glutamate + 2 ADP + phosphate + 2 H(+) [RHEA:18633]
  hydrogencarbonate + NH4(+) + 2 ATP = carbamoyl phosphate + 2 ADP + phosphate + 2 H(+) [RHEA:18029]
  Cofactors: Mg(2+), Mn(2+)
  Evidence for the pathway: by sequence model
